A KEGG ortholog group

## Functional classification
  KEGG Orthology (KO) > Brite Hierarchies > Protein families: genetic information processing > DNA repair and recombination proteins
  Enzymes > 2. Transferases > 2.7  Transferring phosphorus-containing groups > 2.7.7  Nucleotidyltransferases > 2.7.7.7  DNA-directed DNA polymerase
  DNA repair and recombination proteins > Prokaryotic type > TLS (translesion DNA synthesis) factors > Y-family DNA polymerases
  DNA polymerases [br01612.html] > DNA polymerases in prokaryotes, eukaryotes and viruses

This ortholog is DNA polymerase IV (archaeal DinB-like DNA polymerase).
KEGG ortholog K04479
Symbol: dbh
EC: 2.7.7.7

## Cross-references
  COG: COG0389
  GO: 0003887

## References
  Godoy VG et al. UmuD and RecA directly modulate the mutagenic potential of the Y family DNA polymerase DinB. Mol Cell 28:1058-70 (2007) doi:10.1016/j.molcel.2007.10.025
